Text mining of the figure suggests these Homo sapiens genes: COX5A, NOG

Caption: Mechanistic pathway
Paper: The Mediating Effect of Inflammatory Biomarkers in the Associations Between Sarcoidosis and Incident Ischemic Stroke: A Prospective Cohort Study. Zihong Bai, et al. Brain Behav. 2026 Apr;16(4). PMC13109034, F1
Pathway figure: Mediating Effect of Inflammatory Biomarkers in the Associations Between Sarcoidosis and Incident Ischemic Stroke: A Prospective Cohort Study
